# trafficking protein particle complex subunit 11
KEGG ortholog K20308
Symbol: TRAPPC11

[Diseases]
- Limb-girdle muscular dystrophy (H00593)

[Functional classification]
- KEGG Orthology (KO) > Brite Hierarchies > Protein families: genetic information processing > Membrane trafficking
- Membrane trafficking > Endosome - Golgi transport > Tethering complex > TRAPP complex II

[Genes in model organisms]
- Homo sapiens (human): TRAPPC11
- Mus musculus (house mouse): Trappc11
- Drosophila melanogaster (fruit fly): gry
- Caenorhabditis elegans (nematode): trpp-11
- Arabidopsis thaliana (thale cress): AT5G65950
- Rattus norvegicus (rat): Trappc11
- Danio rerio (zebrafish): trappc11
- Oryza sativa japonica (Japanese rice): 4330514

[References]
- Scrivens PJ et al. C4orf41 and TTC-15 are mammalian TRAPP components with a role at an early stage in ER-to-Golgi trafficking. Mol Biol Cell 22:2083-93 (2011) doi:10.1091/mbc.E10-11-0873
